EC 3.5.1.35: D-glutaminase

Reaction catalysed:
- D-glutamine + H2O = D-glutamate + NH4(+)
Class: Hydrolases (EC 3.-.-.-) > Acting on carbon-nitrogen bonds, other than peptide bonds (EC 3.5.-.-) > In linear amides (EC 3.5.1.-)
Rhea reactions: D-glutamine + H2O = D-glutamate + NH4(+) (RHEA:22840)
